Equation: (6R)-10-formyltetrahydrofolate + NADP(+) + H2O = (6S)-5,6,7,8-tetrahydrofolate + CO2 + NADPH + H(+)
Left side:
- (6R)-10-formyltetrahydrofolate [(6R)-10-formyltetrahydrofolate(2−)]: CHEBI:195366; formula C20H21N7O7, charge -2; SMILES Nc1nc2c(c(=O)[nH]1)N[C@@H](CN(C=O)c1ccc(C(=O)N[C@@H](CCC(=O)[O-])C(=O)[O-])cc1)CN2
- NADP(+) [NADP(3−)]: CHEBI:58349; formula C21H25N7O17P3, charge -3; SMILES NC(=O)c1ccc[n+]([C@@H]2O[C@H](COP(=O)([O-])OP(=O)([O-])OC[C@H]3O[C@@H](n4cnc5c(N)ncnc54)[C@H](OP(=O)([O-])[O-])[C@@H]3O)[C@@H](O)[C@H]2O)c1
- H2O [water]: CHEBI:15377; formula H2O, charge 0; SMILES O
Right side:
- (6S)-5,6,7,8-tetrahydrofolate [(6S)-5,6,7,8-tetrahydrofolate(2−)]: CHEBI:57453; formula C19H21N7O6, charge -2; SMILES Nc1nc2c(c(=O)[nH]1)N[C@@H](CNc1ccc(C(=O)N[C@@H](CCC(=O)[O-])C(=O)[O-])cc1)CN2
- CO2 [carbon dioxide]: CHEBI:16526; formula CO2, charge 0; SMILES O=C=O
- NADPH [NADPH(4−)]: CHEBI:57783; formula C21H26N7O17P3, charge -4; SMILES NC(=O)C1=CN([C@@H]2O[C@H](COP(=O)([O-])OP(=O)([O-])OC[C@H]3O[C@@H](n4cnc5c(N)ncnc54)[C@H](OP(=O)([O-])[O-])[C@@H]3O)[C@@H](O)[C@H]2O)C=CC1
- H(+) [hydron]: CHEBI:15378; formula H, charge 1; SMILES [H+]
Reaction SMILES (left to right): [H]C(=O)N(C[C@H]1CNC2=C(N1)C(=O)NC(N)=N2)C1=CC=C(C(=O)N[C@@H](CCC(=O)[O-])C(=O)[O-])C=C1.NC(=O)C1=CC=C[N+]([C@@H]2O[C@H](COP(=O)([O-])OP(=O)([O-])OC[C@H]3O[C@@H](N4C=NC5=C4N=CN=C5N)[C@H](OP(=O)([O-])[O-])[C@@H]3O)[C@@H](O)[C@H]2O)=C1.[H]O[H]>>NC1=NC2=C(N[C@@H](CNC3=CC=C(C(=O)N[C@@H](CCC(=O)[O-])C(=O)[O-])C=C3)CN2)C(=O)N1.O=C=O.NC(=O)C1=CN([C@@H]2O[C@H](COP(=O)([O-])OP(=O)([O-])OC[C@H]3O[C@@H](N4C=NC5=C4N=CN=C5N)[C@H](OP(=O)([O-])[O-])[C@@H]3O)[C@@H](O)[C@H]2O)C=CC1.[H+]
Status: approved, chemically balanced.

Enzymes curated in Swiss-Prot (8 proteins, 6 organisms):
- Homo sapiens (Human): ALDH1L1 (O75891; physiological direction left-to-right; experimental; PMID:19933275, PMID:21238436); ALDH1L2 (Q3SY69; physiological direction left-to-right; experimental; PMID:21238436)
- Mus musculus (Mouse): Aldh1l2 (Q8K009; physiological direction left-to-right; experimental; PMID:33168096); Aldh1l1 (Q8R0Y6; physiological direction left-to-right; experimental; PMID:31624291)
- Rattus norvegicus (Rat): Aldh1l1 (P28037; physiological direction left-to-right; experimental; PMID:10585460, PMID:17302434, PMID:17884809, PMID:1848231, PMID:7822273)
- Pongo abelii (Sumatran orangutan) (Pongo pygmaeus abelii): ALDH1L1 (Q5RFM9; physiological direction left-to-right; by similarity)
- Xenopus laevis (African clawed frog): aldh1l1 (Q6GNL7; physiological direction left-to-right; by similarity)
- Xenopus tropicalis (Western clawed frog) (Silurana tropicalis): aldh1l1 (Q63ZT8; physiological direction left-to-right; by similarity)

Literature: PMID:4384443, PMID:17302434, PMID:17057331, PMID:35013550, PMID:18848533, PMID:14729668, PMID:17884809

Enzyme classification: EC 1.5.1.6, formyltetrahydrofolate dehydrogenase
Gene Ontology function: GO:0016155 formyltetrahydrofolate dehydrogenase activity
Cross-references: MetaCyc FORMYLTETRAHYDROFOLATE-DEHYDROGENASE-RXN; KEGG R00941
Rhea entry RHEA:10180.
